Four pillars of sarcoidosis model
Single Cell Transcriptomics Implicate Novel Monocyte and T Cell Immune Dysregulation in Sarcoidosis. Lori Garman, et al. Front Immunol. 2020;11:567342. PMC7753017, F4

The four pillars of sarcoidosis model. Classical monocytes upregulated distinct markers of activation including adhesion molecules, pattern recognition receptors, and chemokine receptors, as well as enrichment of immunoregulatory pathways HMGB1, mTOR, and ephrin receptor signaling. Predictive modeling implicated TGFβ and mTOR signaling as drivers of persistent classical monocyte activation. In contrast, CD16 monocytes displayed both up- and down-regulation of a small number of inflammatory pathways. Sarcoidosis T cells subsets also displayed patterns of dysregulation. CD4 naïve T cells were enriched for markers of apoptosis and Th17/Treg differentiation, while effector T cells showed enrichment of anergy-related pathways. Differentially expressed genes in regulatory T cells suggested dysfunctional p53, cell death, and TNFR2 signaling. We therefore hypothesize sarcoidosis pathology is marked by four distinct cell-specific effects: 1) persistent hyperactivation of innate immunity via classical monocytes 2) in combination with CD4 naïve T cell activation and 3) exacerbated by regulatory T cell dysfunction and potentially 4) self-reactive effector T cells potentially suppressed by anergy. Abbreviations: Th0, CD4 naïve T cell; ETE, early T effector; Treg, regulatory T cells; MNGCs, multi-nucleated giant cells; Th1/17/17.1, differentiated helper T cells; LN, lymph node; CD14 mono, classical (CD14+) monocytes; CD16 mono, non-classical (CD16+) monocytes. Italics indicate novel discovery of basal gene- or protein-level enrichment of the indicated pathway in the indicated cell type in sarcoidosis.

Text mining of the figure suggests these Homo sapiens genes: ATM, MTOR, TRAC, CD14, TREM1
